Targets of XBP1 (part 3 of 4)
Saccharomyces cerevisiae S288C, Saccharomyces Genome Database

Regulator gene: YIL101C, Xbp1p

- GON7 (YJL184W), chromatin DNA-binding EKC/KEOPS complex subunit GON7: chromatin immunoprecipitation-chip, cellular response to heat
- ELO1 (YJL196C), fatty acid elongase ELO1: chromatin immunoprecipitation-chip, cellular response to heat
- RCY1 (YJL204C), Rcy1p: chromatin immunoprecipitation-chip, cellular response to heat
- LAA1 (YJL207C), AP-1 complex accessory protein LAA1: chromatin immunoprecipitation-chip, cellular response to heat
- NUC1 (YJL208C), ribonuclease: chromatin immunoprecipitation-chip, cellular response to heat
- CBP1 (YJL209W), Cbp1p: chromatin immunoprecipitation-chip, cellular response to heat
- YJL213W, uncharacterized protein: chromatin immunoprecipitation-chip, cellular response to heat
- LSO1 (YJR005C-A), Lso1p: chromatin immunoprecipitation-chip, cellular response to heat
- POL31 (YJR006W), DNA-directed DNA polymerase delta subunit POL31: chromatin immunoprecipitation-chip, cellular response to heat
- SPC1 (YJR010C-A), signal peptidase complex subunit SPC1: chromatin immunoprecipitation-chip, cellular response to heat
- CAL4 (YJR011C), Cal4p: chromatin immunoprecipitation-chip, cellular response to heat
- GPI14 (YJR013W), glycosylphosphatidylinositol-alpha 1,4 mannosyltransferase I: chromatin immunoprecipitation-chip, cellular response to heat
- BNA1 (YJR025C), 3-hydroxyanthranilate 3,4-dioxygenase: chromatin immunoprecipitation-chip, cellular response to heat
- HUL4 (YJR036C), putative E3 ubiquitin-protein ligase HUL4: chromatin immunoprecipitation-chip, cellular response to heat
- MLO127 (YJR039W), Mlo127p: chromatin immunoprecipitation-chip, cellular response to heat
- SSC1 (YJR045C), Hsp70 family ATPase SSC1: chromatin immunoprecipitation-chip, cellular response to heat
- TAH11 (YJR046W), Tah11p: chromatin immunoprecipitation-chip, cellular response to heat
- UTR1 (YJR049C), NADH/NAD(+) kinase: chromatin immunoprecipitation-chip, cellular response to heat
- RAD7 (YJR052W), UV-damaged DNA-binding protein RAD7: chromatin immunoprecipitation-chip, cellular response to heat
- BFA1 (YJR053W), Bfa1p: chromatin immunoprecipitation-chip, cellular response to heat
- YJR056C, uncharacterized protein: chromatin immunoprecipitation-chip, cellular response to heat
- PTK2 (YJR059W), protein kinase PTK2: chromatin immunoprecipitation-chip, cellular response to heat
- NTA1 (YJR062C), amidase: chromatin immunoprecipitation-chip, cellular response to heat
- RPA12 (YJR063W), DNA-directed RNA polymerase I core subunit RPA12: chromatin immunoprecipitation-chip, cellular response to heat
- ARP3 (YJR065C), actin-related protein 3: chromatin immunoprecipitation-chip, cellular response to heat
- TOR1 (YJR066W), phosphatidylinositol kinase-related protein kinase TOR1: chromatin immunoprecipitation-chip, cellular response to heat
- RFC2 (YJR068W), replication factor C subunit 2: chromatin immunoprecipitation-chip, cellular response to heat
- OPI3 (YJR073C), bifunctional phosphatidyl-N-methylethanolamine N-methyltransferase/phosphatidyl-N-dimethylethanolamine N-methyltransferase: chromatin immunoprecipitation-chip, cellular response to heat
- MOG1 (YJR074W), Ran GTPase-binding protein MOG1: chromatin immunoprecipitation-chip, cellular response to heat
- MIR1 (YJR077C), Mir1p: chromatin immunoprecipitation-chip, cellular response to heat
- BNA2 (YJR078W), dioxygenase BNA2: chromatin immunoprecipitation-chip, cellular response to heat
- TMH11 (YJR085C), Tmh11p: chromatin immunoprecipitation-chip, cellular response to heat
- BIR1 (YJR089W), survivin: chromatin immunoprecipitation-chip, cellular response to heat
- FIP1 (YJR093C), cleavage polyadenylation factor subunit FIP1: chromatin immunoprecipitation-chip, cellular response to heat
- AIM25 (YJR100C), Aim25p: chromatin immunoprecipitation-chip, cellular response to heat
- RSM26 (YJR101W), mitochondrial 37S ribosomal protein mS42 RSM26: chromatin immunoprecipitation-chip, cellular response to heat
- SOD1 (YJR104C), superoxide dismutase SOD1: chromatin immunoprecipitation-chip, cellular response to heat
- ADO1 (YJR105W), adenosine kinase: chromatin immunoprecipitation-chip, cellular response to heat
- ECM27 (YJR106W), Ecm27p: chromatin immunoprecipitation-chip, cellular response to heat
- CPA2 (YJR109C), carbamoyl-phosphate synthase (glutamine-hydrolyzing) CPA2: chromatin immunoprecipitation-chip, cellular response to heat
- RSM7 (YJR113C), mitochondrial 37S ribosomal protein uS7m RSM7: chromatin immunoprecipitation-chip, cellular response to heat
- YJR114W: chromatin immunoprecipitation-chip, cellular response to heat
- YJR115W, uncharacterized protein: chromatin immunoprecipitation-chip, cellular response to heat
- JHD2 (YJR119C), histone demethylase: chromatin immunoprecipitation-chip, cellular response to heat
- RPS5 (YJR123W), 40S ribosomal protein uS7 RPS5: chromatin immunoprecipitation-chip, cellular response to heat
- RSF2 (YJR127C), Rsf2p: chromatin immunoprecipitation-chip, cellular response to heat
- NMD5 (YJR132W), Nmd5p: chromatin immunoprecipitation-chip, cellular response to heat
- HOM6 (YJR139C), homoserine dehydrogenase: chromatin immunoprecipitation-chip, cellular response to heat
- HIR3 (YJR140C), Hir3p: chromatin immunoprecipitation-chip, cellular response to heat
- IPA1 (YJR141W), putative polyadenylation protein: chromatin immunoprecipitation-chip, cellular response to heat
- HMS2 (YJR147W), Hms2p: chromatin immunoprecipitation-chip, cellular response to heat
- DAN1 (YJR150C), Dan1p: chromatin immunoprecipitation-chip, cellular response to heat
- YJR151W-A, uncharacterized protein: chromatin immunoprecipitation-chip, cellular response to heat
- DAL5 (YJR152W), allantoate permease: chromatin immunoprecipitation-chip, cellular response to heat
- YJR154W, uncharacterized protein: chromatin immunoprecipitation-chip, cellular response to heat
- AAD10 (YJR155W), putative aryl-alcohol dehydrogenase: chromatin immunoprecipitation-chip, cellular response to heat
- DID4 (YKL002W), ESCRT-III subunit protein DID4: chromatin immunoprecipitation-chip, cellular response to heat
- RPL14A (YKL006W), 60S ribosomal protein eL14 RPL14A: chromatin immunoprecipitation-chip, cellular response to heat
- ARC19 (YKL013C), Arc19p: chromatin immunoprecipitation-chip, cellular response to heat
- RAM2 (YKL019W), bifunctional protein farnesyltransferase/protein geranylgeranyltransferase: chromatin immunoprecipitation-chip, cellular response to heat
- SPT23 (YKL020C), Spt23p: chromatin immunoprecipitation-chip, cellular response to heat
- MAK11 (YKL021C), Mak11p: chromatin immunoprecipitation-chip, cellular response to heat
- SKA1 (YKL023W), Ska1p: chromatin immunoprecipitation-chip, cellular response to heat
- GPX1 (YKL026C), glutathione peroxidase GPX1: chromatin immunoprecipitation-chip, cellular response to heat
- TFA1 (YKL028W), transcription factor TFIIE subunit TFA1: chromatin immunoprecipitation-chip, cellular response to heat
- MAE1 (YKL029C), malate dehydrogenase (oxaloacetate-decarboxylating): chromatin immunoprecipitation-chip, cellular response to heat
- UGP1 (YKL035W), UTP glucose-1-phosphate uridylyltransferase: chromatin immunoprecipitation-chip, cellular response to heat
- AIM26 (YKL037W), Aim26p: chromatin immunoprecipitation-chip, cellular response to heat
- PHD1 (YKL043W), Phd1p: chromatin immunoprecipitation-chip, cellular response to heat; chromatin immunoprecipitation-chip
- DCW1 (YKL046C), putative mannan endo-1,6-alpha-mannosidase: chromatin immunoprecipitation-chip, cellular response to heat
- TOA2 (YKL058W), transcription initiation factor IIA subunit gamma: chromatin immunoprecipitation-chip, cellular response to heat
- MNR2 (YKL064W), putative Mg(2+) transporter MNR2: chromatin immunoprecipitation-chip, cellular response to heat
- YKL068W-A, uncharacterized protein: chromatin immunoprecipitation-chip, cellular response to heat
- YKL070W, uncharacterized protein: chromatin immunoprecipitation-chip, cellular response to heat
- MDH1 (YKL085W), malate dehydrogenase MDH1: chromatin immunoprecipitation-chip, cellular response to heat
- MBR1 (YKL093W), Mbr1p: chromatin immunoprecipitation-chip, cellular response to heat
- CWP2 (YKL096W-A), Cwp2p: chromatin immunoprecipitation-chip, cellular response to heat
- YPF1 (YKL100C), aspartic endopeptidase: chromatin immunoprecipitation-chip, cellular response to heat
- SEG2 (YKL105C), Seg2p: chromatin immunoprecipitation-chip, cellular response to heat
- KTI12 (YKL110C), Kti12p: chromatin immunoprecipitation-chip, cellular response to heat
- ABF1 (YKL112W), DNA-binding protein ABF1: chromatin immunoprecipitation-chip, cellular response to heat
- SBA1 (YKL117W), Hsp90 cochaperone SBA1: chromatin immunoprecipitation-chip, cellular response to heat
- SSH4 (YKL124W), Ssh4p: chromatin immunoprecipitation-chip, cellular response to heat
- SHE2 (YKL130C), She2p: chromatin immunoprecipitation-chip, cellular response to heat
- CTK1 (YKL139W), cyclin-dependent serine/threonine protein kinase CTK1: chromatin immunoprecipitation-chip, cellular response to heat
- SDH3 (YKL141W), succinate dehydrogenase cytochrome b subunit SDH3: chromatin immunoprecipitation-chip, cellular response to heat
- LTV1 (YKL143W), ribosome biogenesis protein LTV1: chromatin immunoprecipitation-chip, cellular response to heat
- RPT1 (YKL145W), proteasome regulatory particle base subunit RPT1: chromatin immunoprecipitation-chip, cellular response to heat
- AVT3 (YKL146W), Avt3p: chromatin immunoprecipitation-chip, cellular response to heat
- SDH1 (YKL148C), succinate dehydrogenase flavoprotein subunit SDH1: chromatin immunoprecipitation-chip, cellular response to heat
- PIR1 (YKL164C), beta-1,3-glucan linked protein: chromatin immunoprecipitation-chip, cellular response to heat
- TPK3 (YKL166C), cAMP-dependent protein kinase catalytic subunit TPK3: chromatin immunoprecipitation-chip, cellular response to heat
- ZRT3 (YKL175W), Zn(2+) transporter ZRT3: chromatin immunoprecipitation-chip, cellular response to heat
- LOT5 (YKL183W), Lot5p: chromatin immunoprecipitation-chip, cellular response to heat
- SPE1 (YKL184W), ornithine decarboxylase SPE1: chromatin immunoprecipitation-chip, cellular response to heat
- ACP1 (YKL192C), acyl carrier protein: chromatin immunoprecipitation-chip, cellular response to heat
- MST1 (YKL194C), threonine--tRNA ligase MST1: chromatin immunoprecipitation-chip, cellular response to heat
- MIA40 (YKL195W), Mia40p: chromatin immunoprecipitation-chip, cellular response to heat
- YKT6 (YKL196C), palmitoyltransferase YKT6: chromatin immunoprecipitation-chip, cellular response to heat
- EMC3 (YKL207W), ER membrane complex subunit EMC3: chromatin immunoprecipitation-chip, cellular response to heat
- COS9 (YKL219W), Cos9p: chromatin immunoprecipitation-chip, cellular response to heat
- YKL222C, uncharacterized protein: chromatin immunoprecipitation-chip, cellular response to heat
- VPS1 (YKR001C), dynamin-like GTPase VPS1: chromatin immunoprecipitation-chip, cellular response to heat
- PAP1 (YKR002W), polynucleotide adenylyltransferase PAP1: chromatin immunoprecipitation-chip, cellular response to heat
- MRPL13 (YKR006C), mitochondrial 54S ribosomal protein mL50 MRPL13: chromatin immunoprecipitation-chip, cellular response to heat
- MEH1 (YKR007W), Meh1p: chromatin immunoprecipitation-chip, cellular response to heat
- RSC4 (YKR008W), Rsc4p: chromatin immunoprecipitation-chip, cellular response to heat
- YKR018C, uncharacterized protein: chromatin immunoprecipitation-chip, cellular response to heat
- VPS51 (YKR020W), Vps51p: chromatin immunoprecipitation-chip, cellular response to heat
- SPO14 (YKR031C), phospholipase D: chromatin immunoprecipitation-chip, cellular response to heat
- DID2 (YKR035W-A), Did2p: chromatin immunoprecipitation-chip, cellular response to heat
- SPC34 (YKR037C), Spc34p: chromatin immunoprecipitation-chip, cellular response to heat
- YKR041W, uncharacterized protein: chromatin immunoprecipitation-chip, cellular response to heat
- UIP5 (YKR044W), Uip5p: chromatin immunoprecipitation-chip, cellular response to heat
- YKR045C, uncharacterized protein: chromatin immunoprecipitation-chip, cellular response to heat
- PLN1 (YKR046C), Pln1p: chromatin immunoprecipitation-chip, cellular response to heat
- FMP46 (YKR049C), putative redox protein: chromatin immunoprecipitation-chip, cellular response to heat
- TRK2 (YKR050W), Trk2p: chromatin immunoprecipitation-chip, cellular response to heat
- MRS4 (YKR052C), Fe(2+) transporter: chromatin immunoprecipitation-chip, cellular response to heat
- DYN1 (YKR054C), dynein heavy chain: chromatin immunoprecipitation-chip, cellular response to heat
- RHO4 (YKR055W), Rho family GTPase RHO4: chromatin immunoprecipitation-chip, cellular response to heat
- GLG1 (YKR058W), glycogenin glucosyltransferase GLG1: chromatin immunoprecipitation-chip, cellular response to heat
- KTR2 (YKR061W), mannosyltransferase KTR2: chromatin immunoprecipitation-chip, cellular response to heat
- TFA2 (YKR062W), transcription factor TFIIE subunit TFA2: chromatin immunoprecipitation-chip, cellular response to heat
- BET3 (YKR068C), TRAPP complex core subunit BET3: chromatin immunoprecipitation-chip, cellular response to heat
- MET1 (YKR069W), uroporphyrinogen-III C-methyltransferase: chromatin immunoprecipitation-chip, cellular response to heat
- AIM29 (YKR074W), Aim29p: chromatin immunoprecipitation-chip, cellular response to heat
- YKR075C, uncharacterized protein: chromatin immunoprecipitation-chip, cellular response to heat
- PXL1 (YKR090W), Pxl1p: chromatin immunoprecipitation-chip, cellular response to heat
- SRL3 (YKR091W), DNA-binding protein SRL3: chromatin immunoprecipitation-chip, cellular response to heat
- RPL40B (YKR094C), ubiquitin-60S ribosomal protein eL40 RPL40B fusion protein: chromatin immunoprecipitation-chip, cellular response to heat
- ESL2 (YKR096W), Esl2p: chromatin immunoprecipitation-chip, cellular response to heat
- YKR104W, uncharacterized protein: chromatin immunoprecipitation-chip, cellular response to heat
- GEX2 (YKR106W), glutathione exchanger: chromatin immunoprecipitation-chip, cellular response to heat
- EMC6 (YLL014W), Emc6p: chromatin immunoprecipitation-chip, cellular response to heat
- DPS1 (YLL018C), aspartate--tRNA ligase DPS1: chromatin immunoprecipitation-chip, cellular response to heat
- COX19 (YLL018C-A), Cox19p: chromatin immunoprecipitation-chip, cellular response to heat
- SSA2 (YLL024C), Hsp70 family chaperone SSA2: chromatin immunoprecipitation-chip, cellular response to heat
- HSP104 (YLL026W), chaperone ATPase HSP104: chromatin immunoprecipitation-chip, cellular response to heat
- PRP19 (YLL036C), E3 ubiquitin-protein ligase PRP19: chromatin immunoprecipitation-chip, cellular response to heat
- SDH2 (YLL041C), succinate dehydrogenase iron-sulfur protein subunit SDH2: chromatin immunoprecipitation-chip, cellular response to heat
- RPL8B (YLL045C), 60S ribosomal protein eL8 RPL8B: chromatin immunoprecipitation-chip, cellular response to heat
- COF1 (YLL050C), cofilin: chromatin immunoprecipitation-chip, cellular response to heat
- YLL053C, uncharacterized protein: chromatin immunoprecipitation-chip, cellular response to heat
- YLL066W-B, uncharacterized protein: chromatin immunoprecipitation-chip, cellular response to heat
- PAM18 (YLR008C), Pam18p: chromatin immunoprecipitation-chip, cellular response to heat
- TEN1 (YLR010C), Ten1p: chromatin immunoprecipitation-chip, cellular response to heat
- UBR2 (YLR024C), putative ubiquitin-protein ligase UBR2: chromatin immunoprecipitation-chip, cellular response to heat
- SED5 (YLR026C), t-SNARE syntaxin: chromatin immunoprecipitation-chip, cellular response to heat
- AAT2 (YLR027C), aspartate transaminase AAT2: chromatin immunoprecipitation-chip, cellular response to heat
- RAD5 (YLR032W), DNA helicase RAD5: chromatin immunoprecipitation-chip, cellular response to heat
- SMF3 (YLR034C), putative divalent metal ion transporter SMF3: chromatin immunoprecipitation-chip, cellular response to heat
- NFG1 (YLR042C), Nfg1p: chromatin immunoprecipitation-chip
- STU2 (YLR045C), Stu2p: chromatin immunoprecipitation-chip, cellular response to heat
- YLR046C, uncharacterized protein: chromatin immunoprecipitation-chip, cellular response to heat
- ERG3 (YLR056W), C-5 sterol desaturase: chromatin immunoprecipitation-chip, cellular response to heat
- PET309 (YLR067C), Pet309p: chromatin immunoprecipitation-chip, cellular response to heat
- FYV7 (YLR068W), Fyv7p: chromatin immunoprecipitation-chip, cellular response to heat
- XYL2 (YLR070C), D-xylulose reductase XYL2: chromatin immunoprecipitation-chip, cellular response to heat
- RGR1 (YLR071C), Rgr1p: chromatin immunoprecipitation-chip, cellular response to heat
- BUD20 (YLR074C), Bud20p: chromatin immunoprecipitation-chip, cellular response to heat
- GAL2 (YLR081W), galactose permease GAL2: chromatin immunoprecipitation-chip, cellular response to heat
- ARP6 (YLR085C), Arp6p: chromatin immunoprecipitation-chip, cellular response to heat
- SMC4 (YLR086W), condensin subunit SMC4: chromatin immunoprecipitation-chip, cellular response to heat
- GIS3 (YLR094C), Gis3p: chromatin immunoprecipitation-chip, cellular response to heat
- YLR108C, uncharacterized protein: chromatin immunoprecipitation-chip, cellular response to heat
- AHP1 (YLR109W), thioredoxin peroxidase AHP1: chromatin immunoprecipitation-chip, cellular response to heat
- YLR125W, uncharacterized protein: chromatin immunoprecipitation-chip, cellular response to heat
- APC2 (YLR127C), anaphase promoting complex subunit 2: chromatin immunoprecipitation-chip, cellular response to heat
- DCN1 (YLR128W), NEDD8 ligase DCN1: chromatin immunoprecipitation-chip, cellular response to heat
- USB1 (YLR132C), phosphoric diester hydrolase: chromatin immunoprecipitation-chip, cellular response to heat
- CKI1 (YLR133W), bifunctional choline kinase/ethanolamine kinase CKI1: chromatin immunoprecipitation-chip, cellular response to heat
- PDC5 (YLR134W), indolepyruvate decarboxylase 5: chromatin immunoprecipitation-chip, cellular response to heat
- TIS11 (YLR136C), Tis11p: chromatin immunoprecipitation-chip, cellular response to heat
- RRN5 (YLR141W), Rrn5p: chromatin immunoprecipitation-chip, cellular response to heat
- PUT1 (YLR142W), proline dehydrogenase: chromatin immunoprecipitation-chip, cellular response to heat
- ACF2 (YLR144C), endo-1,3(4)-beta-glucanase: chromatin immunoprecipitation-chip, cellular response to heat
- SMD3 (YLR147C), mRNA splicing protein SMD3: chromatin immunoprecipitation-chip, cellular response to heat
- GID11 (YLR149C), Gid11p: chromatin immunoprecipitation-chip, cellular response to heat
- YLR152C, uncharacterized protein: chromatin immunoprecipitation-chip, cellular response to heat
- YLR157C-A, gag protein: chromatin immunoprecipitation-chip, cellular response to heat
- YLR157C-B, gag-pol fusion protein: chromatin immunoprecipitation-chip, cellular response to heat
- YLR162W, uncharacterized protein: chromatin immunoprecipitation-chip, cellular response to heat
- RPS31 (YLR167W), ubiquitin-40S ribosomal protein eS31 RPS31 fusion protein: chromatin immunoprecipitation-chip, cellular response to heat
- YLR179C, uncharacterized protein: chromatin immunoprecipitation-chip
- SAM1 (YLR180W), methionine adenosyltransferase SAM1: chromatin immunoprecipitation-chip, cellular response to heat; chromatin immunoprecipitation-chip
- ATG26 (YLR189C), sterol 3-beta-glucosyltransferase: chromatin immunoprecipitation-chip, cellular response to heat
- SEC13 (YLR208W), GTPase-activating protein SEC13: chromatin immunoprecipitation-chip, cellular response to heat
- PNP1 (YLR209C), purine-nucleoside phosphorylase: chromatin immunoprecipitation-chip, cellular response to heat
- CLB4 (YLR210W), B-type cyclin CLB4: chromatin immunoprecipitation-chip, cellular response to heat
- CDC123 (YLR215C), cell proliferation protein CDC123: chromatin immunoprecipitation-chip, cellular response to heat
- CCC1 (YLR220W), Ccc1p: chromatin immunoprecipitation-chip, cellular response to heat
- UCC1 (YLR224W), Ucc1p: chromatin immunoprecipitation-chip, cellular response to heat
- YLR225C, uncharacterized protein: chromatin immunoprecipitation-chip, cellular response to heat
- ADY4 (YLR227C), Ady4p: chromatin immunoprecipitation-chip, cellular response to heat
- LIP2 (YLR239C), lipoyl(octanoyl) transferase LIP2: chromatin immunoprecipitation-chip, cellular response to heat
- VPS34 (YLR240W), phosphatidylinositol 3-kinase VPS34: chromatin immunoprecipitation-chip, cellular response to heat
- CSC1 (YLR241W), Csc1p: chromatin immunoprecipitation-chip, cellular response to heat
- ARV1 (YLR242C), sterol homeostasis protein ARV1: chromatin immunoprecipitation-chip, cellular response to heat
- MAP1 (YLR244C), methionine aminopeptidase MAP1: chromatin immunoprecipitation-chip, cellular response to heat
- IRC20 (YLR247C), E3 ubiquitin-protein ligase IRC20: chromatin immunoprecipitation-chip, cellular response to heat
- MCP2 (YLR253W), Cqd2p: chromatin immunoprecipitation-chip, cellular response to heat
- HAP1 (YLR256W), Hap1p: chromatin immunoprecipitation-chip, cellular response to heat
- GSY2 (YLR258W), glycogen (starch) synthase GSY2: chromatin immunoprecipitation-chip, cellular response to heat
- PDR8 (YLR266C), Pdr8p: chromatin immunoprecipitation-chip, cellular response to heat
- BOP2 (YLR267W), Bop2p: chromatin immunoprecipitation-chip, cellular response to heat
- SEC22 (YLR268W), SNAP receptor SEC22: chromatin immunoprecipitation-chip, cellular response to heat
- DBP9 (YLR276C), ATP-dependent DNA/RNA helicase: chromatin immunoprecipitation-chip, cellular response to heat
- ECI1 (YLR284C), dodecenoyl-CoA isomerase: chromatin immunoprecipitation-chip, cellular response to heat
- YLR285C-A, uncharacterized protein: chromatin immunoprecipitation-chip, cellular response to heat
- RPS30A (YLR287C-A), 40S ribosomal protein eS30 RPS30A: chromatin immunoprecipitation-chip, cellular response to heat
- YLR297W, uncharacterized protein: chromatin immunoprecipitation-chip, cellular response to heat
- EXG1 (YLR300W), glucan 1,3-beta-glucosidase: chromatin immunoprecipitation-chip, cellular response to heat
- MET17 (YLR303W), bifunctional cysteine synthase/O-acetylhomoserine aminocarboxypropyltransferase MET17: chromatin immunoprecipitation-chip, cellular response to heat
- CWC24 (YLR323C), U2-type spliceosomal complex subunit CWC24: chromatin immunoprecipitation-chip, cellular response to heat
- PEX30 (YLR324W), peroxisome biogenesis protein: chromatin immunoprecipitation-chip, cellular response to heat
- YLR326W, uncharacterized protein: chromatin immunoprecipitation-chip, cellular response to heat
- NUP2 (YLR335W), nucleoporin NUP2: chromatin immunoprecipitation-chip, cellular response to heat
- YLR342W-A, uncharacterized protein: chromatin immunoprecipitation-chip, cellular response to heat
- RPL26A (YLR344W), 60S ribosomal protein uL24 RPL26A: chromatin immunoprecipitation-chip, cellular response to heat
- ORM2 (YLR350W), sphingolipid homeostasis protein ORM2: chromatin immunoprecipitation-chip, cellular response to heat
- LUG1 (YLR352W), Lug1p: chromatin immunoprecipitation-chip, cellular response to heat
- TAL1 (YLR354C), sedoheptulose-7-phosphate:D-glyceraldehyde-3-phosphate transaldolase TAL1: chromatin immunoprecipitation-chip, cellular response to heat
- ILV5 (YLR355C), ketol-acid reductoisomerase: chromatin immunoprecipitation-chip, cellular response to heat
- ARC18 (YLR370C), Arc18p: chromatin immunoprecipitation-chip, cellular response to heat
- VID22 (YLR373C), Vid22p: chromatin immunoprecipitation-chip, cellular response to heat
- IKI3 (YLR384C), Elongator subunit IKI3: chromatin immunoprecipitation-chip, cellular response to heat
- SWC7 (YLR385C), Swc7p: chromatin immunoprecipitation-chip, cellular response to heat
- VAC14 (YLR386W), Vac14p: chromatin immunoprecipitation-chip, cellular response to heat
- REH1 (YLR387C), Reh1p: chromatin immunoprecipitation-chip, cellular response to heat
- CCW14 (YLR390W-A), Ccw14p: chromatin immunoprecipitation-chip, cellular response to heat
- RPL31B (YLR406C), 60S ribosomal protein eL31 RPL31B: chromatin immunoprecipitation-chip, cellular response to heat
- GAG1 (YLR407W), Gag1p: chromatin immunoprecipitation-chip, cellular response to heat
- UTP21 (YLR409C), rRNA-processing protein UTP21: chromatin immunoprecipitation-chip, cellular response to heat
- VIP1 (YLR410W), inositol polyphosphate kinase VIP1: chromatin immunoprecipitation-chip, cellular response to heat
- BER1 (YLR412W), Ber1p: chromatin immunoprecipitation-chip, cellular response to heat
- PUN1 (YLR414C), Pun1p: chromatin immunoprecipitation-chip, cellular response to heat
- YLR415C, uncharacterized protein: chromatin immunoprecipitation-chip, cellular response to heat
- ATG23 (YLR431C), Atg23p: chromatin immunoprecipitation-chip, cellular response to heat
- CAR2 (YLR438W), ornithine-oxo-acid transaminase: chromatin immunoprecipitation-chip, cellular response to heat
- SEC39 (YLR440C), Sec39p: chromatin immunoprecipitation-chip, cellular response to heat
- RIF2 (YLR453C), Rif2p: chromatin immunoprecipitation-chip, cellular response to heat
- YLR466C-B: chromatin immunoprecipitation-chip, cellular response to heat
- MIN4 (YML007C-A), Min4p: chromatin immunoprecipitation-chip, cellular response to heat
- YAP1 (YML007W), DNA-binding transcription factor YAP1: chromatin immunoprecipitation-chip, cellular response to heat
- ERG6 (YML008C), sterol 24-C-methyltransferase: chromatin immunoprecipitation-chip, cellular response to heat
- SPT5 (YML010W), transcription elongation factor SPT5: chromatin immunoprecipitation-chip, cellular response to heat
- RAD33 (YML011C), Rad33p: chromatin immunoprecipitation-chip, cellular response to heat
- CVM2 (YML020W), Cvm2p: chromatin immunoprecipitation-chip, cellular response to heat
- NSE5 (YML023C), Smc5-Smc6 complex subunit NSE5: chromatin immunoprecipitation-chip, cellular response to heat
- RPS17A (YML024W), 40S ribosomal protein eS17 RPS17A: chromatin immunoprecipitation-chip, cellular response to heat
- YML6 (YML025C), mitochondrial 54S ribosomal protein uL4m YML6: chromatin immunoprecipitation-chip, cellular response to heat
- RPS18B (YML026C), 40S ribosomal protein uS13 RPS18B: chromatin immunoprecipitation-chip, cellular response to heat
- TSA1 (YML028W), thioredoxin peroxidase TSA1: chromatin immunoprecipitation-chip, cellular response to heat
- RCF1 (YML030W), respiratory supercomplex assembly factor RCF1: chromatin immunoprecipitation-chip, cellular response to heat
- RAD52 (YML032C), recombinase RAD52: chromatin immunoprecipitation-chip, cellular response to heat
- SRC1 (YML034W), Src1p: chromatin immunoprecipitation-chip, cellular response to heat
- GSF2 (YML048W), Gsf2p: chromatin immunoprecipitation-chip, cellular response to heat
- AIM32 (YML050W), Aim32p: chromatin immunoprecipitation-chip, cellular response to heat
- SUR7 (YML052W), Sur7p: chromatin immunoprecipitation-chip, cellular response to heat; chromatin immunoprecipitation-chip
- YML053C, uncharacterized protein: chromatin immunoprecipitation-chip, cellular response to heat; chromatin immunoprecipitation-chip
- RPS1B (YML063W), 40S ribosomal protein eS1 RPS1B: chromatin immunoprecipitation-chip, cellular response to heat
- DAK1 (YML070W), dihydroxyacetone kinase: chromatin immunoprecipitation-chip, cellular response to heat
- RPL6A (YML073C), 60S ribosomal protein eL6 RPL6A: chromatin immunoprecipitation-chip, cellular response to heat
- ATP18 (YML081C-A), F1F0 ATP synthase subunit i: chromatin immunoprecipitation-chip, cellular response to heat
- TAF8 (YML114C), Taf8p: chromatin immunoprecipitation-chip, cellular response to heat
- PHO84 (YML123C), phosphate transporter PHO84: chromatin immunoprecipitation-chip, cellular response to heat
- ERG13 (YML126C), hydroxymethylglutaryl-CoA synthase: chromatin immunoprecipitation-chip, cellular response to heat
- MSC1 (YML128C), double-strand break repair enhancer MSC1: chromatin immunoprecipitation-chip, cellular response to heat
- COX14 (YML129C), Cox14p: chromatin immunoprecipitation-chip, cellular response to heat
- PLB1 (YMR008C), lysophospholipase: chromatin immunoprecipitation-chip, cellular response to heat
- ERG5 (YMR015C), C-22 sterol desaturase: chromatin immunoprecipitation-chip, cellular response to heat
- MAC1 (YMR021C), Mac1p: chromatin immunoprecipitation-chip, cellular response to heat
- MSS1 (YMR023C), Mss1p: chromatin immunoprecipitation-chip, cellular response to heat
- PEX12 (YMR026C), ubiquitin-protein ligase peroxin 12: chromatin immunoprecipitation-chip, cellular response to heat
- YMR027W, putative methyltransferase: chromatin immunoprecipitation-chip, cellular response to heat
- YMR030W-A, uncharacterized protein: chromatin immunoprecipitation-chip, cellular response to heat
- EIS1 (YMR031C), Eis1p: chromatin immunoprecipitation-chip, cellular response to heat
- HOF1 (YMR032W), formin-binding protein HOF1: chromatin immunoprecipitation-chip, cellular response to heat
- ARG80 (YMR042W), Arg80p: chromatin immunoprecipitation-chip, cellular response to heat
- IOC4 (YMR044W), Ioc4p: chromatin immunoprecipitation-chip, cellular response to heat
- YMR045C, gag-pol fusion protein: chromatin immunoprecipitation-chip, cellular response to heat
- NUP116 (YMR047C), FG-nucleoporin NUP116: chromatin immunoprecipitation-chip, cellular response to heat
- CSM3 (YMR048W), Csm3p: chromatin immunoprecipitation-chip, cellular response to heat
- FAR3 (YMR052W), Far3p: chromatin immunoprecipitation-chip, cellular response to heat
- AAC1 (YMR056C), ADP/ATP carrier protein AAC1: chromatin immunoprecipitation-chip, cellular response to heat
- FET3 (YMR058W), ferroxidase FET3: chromatin immunoprecipitation-chip, cellular response to heat
- NAT4 (YMR069W), N-terminal L-serine N(alpha)-acetyltransferase NatD: chromatin immunoprecipitation-chip, cellular response to heat
- VPS20 (YMR077C), ESCRT-III subunit protein VPS20: chromatin immunoprecipitation-chip, cellular response to heat
- ADH3 (YMR083W), alcohol dehydrogenase ADH3: chromatin immunoprecipitation-chip, cellular response to heat
- YMR084W, putative glutamine--fructose-6-phosphate transaminase: chromatin immunoprecipitation-chip, cellular response to heat
- AIP1 (YMR092C), Aip1p: chromatin immunoprecipitation-chip, cellular response to heat
- CTF13 (YMR094W), Ctf13p: chromatin immunoprecipitation-chip, cellular response to heat
- PGM2 (YMR105C), phosphoglucomutase PGM2: chromatin immunoprecipitation-chip, cellular response to heat
- YMR105W-A, uncharacterized protein: chromatin immunoprecipitation-chip, cellular response to heat
- EUC1 (YMR111C), Euc1p: chromatin immunoprecipitation-chip, cellular response to heat
- YMR114C, putative peptide hydrolase: chromatin immunoprecipitation-chip, cellular response to heat
- SPC24 (YMR117C), kinetochore-associated Ndc80 complex subunit SPC24: chromatin immunoprecipitation-chip, cellular response to heat
- NCW1 (YMR122W-A), Ncw1p: chromatin immunoprecipitation-chip, cellular response to heat
- EPO1 (YMR124W), Epo1p: chromatin immunoprecipitation-chip, cellular response to heat
- RRB1 (YMR131C), ribosome biosynthesis protein RRB1: chromatin immunoprecipitation-chip, cellular response to heat
- ERG29 (YMR134W), Erg29p: chromatin immunoprecipitation-chip, cellular response to heat
- RPS16A (YMR143W), 40S ribosomal protein uS9 RPS16A: chromatin immunoprecipitation-chip, cellular response to heat
- LDO45 (YMR147W), Ldo45p: chromatin immunoprecipitation-chip, cellular response to heat
- SWP1 (YMR149W), dolichyl-diphosphooligosaccharide-protein glycotransferase: chromatin immunoprecipitation-chip, cellular response to heat
- AIM36 (YMR157C), Aim36p: chromatin immunoprecipitation-chip, cellular response to heat
- MRPS8 (YMR158W), mitochondrial 37S ribosomal protein uS8m MRPS8: chromatin immunoprecipitation-chip, cellular response to heat
- ATG16 (YMR159C), Atg16p: chromatin immunoprecipitation-chip, cellular response to heat
- HLJ1 (YMR161W), type I HSP40 co-chaperone HLJ1: chromatin immunoprecipitation-chip, cellular response to heat
- INP2 (YMR163C), Inp2p: chromatin immunoprecipitation-chip, cellular response to heat
- MSS11 (YMR164C), Mss11p: chromatin immunoprecipitation-chip, cellular response to heat
- MLH1 (YMR167W), mismatch repair ATPase MLH1: chromatin immunoprecipitation-chip, cellular response to heat
- CEP3 (YMR168C), Cep3p: chromatin immunoprecipitation-chip, cellular response to heat
- ALD3 (YMR169C), aldehyde dehydrogenase (NAD(+)) ALD3: chromatin immunoprecipitation-chip, cellular response to heat
- SPT21 (YMR179W), Spt21p: chromatin immunoprecipitation-chip, cellular response to heat
- YMR181C, uncharacterized protein: chromatin immunoprecipitation-chip, cellular response to heat
